Organism: Mus musculus

Ligands in cell-cell communication lists:
Nrxn1 (Neurexin-1): listed by Baccin 2020, CellChatDB v2, ConnectomeDB2025, LIANA mouse consensus, NeuronChatDB, NicheNet v1, OmniPath ligrecextra; NRXN signalling; cell-cell contact; KEGG: mmu04514; Synaptic-adhesion-molecule; inferred from the human pair; membrane ligand; curators' verdict: correct; PMID 9325340, 8576240, 14522992, 12796785
Nrxn2 (Neurexin-2): listed by Baccin 2020, CellChatDB v2, LIANA mouse consensus, NeuronChatDB, OmniPath ligrecextra; NRXN signalling; cell-cell contact; KEGG: mmu04514; Synaptic-adhesion-molecule; membrane ligand; curators' verdict: not expressed
Nrxn3 (Neurexin-3): listed by Baccin 2020, CellChatDB v2, NeuronChatDB, OmniPath ligrecextra; NRXN signalling; cell-cell contact; KEGG: mmu04514; Synaptic-adhesion-molecule; membrane ligand; curators' verdict: not expressed
Cntnap1 (Contactin-associated protein 1): listed by NicheNet v1; predicted
Nlgn2 (Neuroligin-2): listed by NicheNet v1; predicted
Ptprt (Receptor-type tyrosine-protein phosphatase T): listed by NicheNet v1; predicted

Receptor: Nlgn1
Protein name: Neuroligin-1